# UBX domain-containing protein 1/4
KEGG ortholog K24348
Symbol: UBXN1_4

Pathways:
  Protein processing in endoplasmic reticulum (map04141)

Genes in model organisms:
  Homo sapiens (human): UBXN4, UBXN1
  Mus musculus (house mouse): Ubxn1, Ubxn4
  Drosophila melanogaster (fruit fly): CG8042, CG8209
  Caenorhabditis elegans (nematode): ubxn-1, ubxn-4
  Saccharomyces cerevisiae (budding yeast): UBX7
  Arabidopsis thaliana (thale cress): AT1G04850, AT2G43210
  Rattus norvegicus (rat): Ubxn1, Ubxn4
  Danio rerio (zebrafish): ubxn1, ubxn4
  Oryza sativa japonica (Japanese rice): 4350306

References:
  McNeill H et al. A novel UBA and UBX domain protein that binds polyubiquitin and VCP and is a substrate for SAPKs. Biochem J 384:391-400 (2004) doi:10.1042/BJ20041498
  Liang J et al. Characterization of erasin (UBXD2): a new ER protein that promotes ER-associated protein degradation. J Cell Sci 119:4011-24 (2006) doi:10.1242/jcs.03163
